A human gene variant entry

Variations
* mutations; OmimVar: 192340

Networks
* Hormone/cytokine signaling (nt06325)

Diseases
* Neurohypophyseal diabetes insipidus (H00253)

Name of this variant: AVP mutation
KEGG variant 551v1, Homo sapiens
Type: Loss of function
Gene: AVP  arginine vasopressin

References
* Arima H et al. Central diabetes insipidus. Nagoya J Med Sci 78:349-358 (2016) doi:10.18999/nagjms.78.4.349
* Rutishauser J et al. Genetic forms of neurohypophyseal diabetes insipidus. Best Pract Res Clin Endocrinol Metab 30:249-62 (2016) doi:10.1016/j.beem.2016.02.008
* Babey M et al. Familial forms of diabetes insipidus: clinical and molecular characteristics. Nat Rev Endocrinol 7:701-14 (2011) doi:10.1038/nrendo.2011.100
